CLOCK (clock homolog (mouse))
Signalling relations curated in SPIKE. Organism: Homo sapiens.

Member of: CLOCK/ARNTL (complex)
Downstream: CLOCK activates (+) H3 by acetylation, acting on H3C7 [Allis 2007, PMID 18022353]
Interacts with: KAT2B [PMID 14645221]; RXRA [PMID 11439184]; RARA [PMID 11439184]; EP300 [PMID 14645221]; BMAL2 (Y2H) [PMID 10864977, 11018023, 14701734]; BMAL1 (Y2H) [PMID 9989497, 11018023, 14701734]